A biochemical reaction

Equation:
3'-Phosphoadenylyl sulfate + Desulfoglucotropeolin <=> Adenosine 3',5'-bisphosphate + Glucotropaeolin

Compounds:
* 3'-Phosphoadenylyl sulfate (C00053, C10H15N5O13P2S)
* Adenosine 3',5'-bisphosphate (C00054, C10H15N5O10P2)
* Benzyl-desulfoglucosinolate (C01069, C14H19NO6S)
* Glucotropaeolin (C02153, C14H19NO9S2)

Substrate-product pairs:
* 3'-Phosphoadenylyl sulfate / Adenosine 3',5'-bisphosphate (RC00007)
* Benzyl-desulfoglucosinolate / Glucotropaeolin (RC00883)

Pathways:
* Glucosinolate biosynthesis (map00966)
* Biosynthesis of secondary metabolites (map01110)
* 2-Oxocarboxylic acid metabolism (map01210)

Name of this reaction: 3'-phosphoadenylylsulfate:desulfoglucosinolate sulfotransferase
KEGG reaction R03214

Enzymes:
* aromatic desulfoglucosinolate sulfotransferase (EC 2.8.2.24)

Orthologs:
* aromatic desulfoglucosinolate sulfotransferase (ST5A, SOT16, K11821): Arabidopsis SOT16

Cross-references:
* RHEA: 20284
